Schematic presentation of current evidence on Cx32 association with EMT and the HCC chemotherapeutic resistance with oxaliplatin or doxorubicin
Understanding the Role of Connexins in Hepatocellular Carcinoma: Molecular and Prognostic Implications. Stavros P. Papadakos, et al. Cancers (Basel). 2024 Apr;16(8). PMC11048329, F2

Schematic presentation of current evidence on Cx32 association with EMT and the HCC chemotherapeutic resistance with oxaliplatin or doxorubicin. Cx32 expression is negatively correlated with chemoresistance and EMT phenotype enhancement, while the downregulation of Cx32 upregulates Snail expression and promotes EMT via the activation of the Wnt/β-catenin signaling pathway. Thus, the Cx32/β-catenin/Snail pathway is as a potential therapeutic target in advanced HCC. (HCC: hepatocellular carcinoma; OR cells: oxaliplatin-resistant cells; DR cells: doxorubicin-resistant cells). Created with BioRender.com

Automatic matches of the figure's words to Homo sapiens gene names (unchecked): NDUFA13, CDH1, CTNNB1
